Enzyme: cathepsin K
EC 3.4.22.38
Class: Hydrolases > Acting on peptide bonds (peptidases) > Cysteine endopeptidases
Also called: cathepsin O and cathepsin X (both misleading, having been used for other enzymes); cathepsin O2

[Reaction]
- Broad proteolytic activity. With small-molecule substrates and inhibitors, the major determinant of specificity is P2, which is preferably Leu, Met Phe, and not Arg

[Comment]
- Prominently expressed in mammalian osteoclasts, and believed to play a role in bone resorption. In peptidase family C1 (papain family)

[Orthologs]
- cathepsin K (CTSK, K01371): human CTSK

[History]
- EC 3.4.22.38 created 1997

[References]
- Inaoka T et al. Molecular cloning of human cDNA for cathepsin K: novel cysteine proteinase predominantly expressed in bone. Biochem Biophys Res Commun 206:89-96 (1995) PMID:7818555
- Bossard MJ et al. Proteolytic activity of human osteoclast cathepsin K. Expression, purification, activation, and substrate identification. J Biol Chem 271:12517-24 (1996) PMID:8647860
- Bromme D et al. Peptidyl vinyl sulphones: a new class of potent and selective cysteine protease inhibitors: S2P2 specificity of human cathepsin O2 in comparison with cathepsins S and L. Biochem J 315 ( Pt 1):85-9 (1996) PMID:8670136
- Zhao B et al. Crystal structure of human osteoclast cathepsin K complex with E-64. Nat Struct Biol 4:109-11 (1997) PMID:9033588
- McGrath ME et al. Crystal structure of human cathepsin K complexed with a potent inhibitor. Nat Struct Biol 4:105-9 (1997) PMID:9033587
